Compound: 2-Amino-4-nitrophenol
KEGG compound C19321

Properties:
- Formula: C6H6N2O3
- Exact mass: 154.0378
- Mol weight: 154.12

Cross-references:
- CAS: 99-57-0
- PubChem: 124489993
- ChEBI: 82383
